Compound: (12E)-9alpha-Labda-8(17),12,14-triene
KEGG compound C20185
Also called: syn-Labda-8(17),12E,14-triene; (4aS,5R,8aS)-1,1,4a-Trimethyl-6-methylidene-5-[(2E)-3-methylpenta-2,4-dien-1-yl]decahydronaphthalene

Properties
  Formula: C20H32
  Exact mass: 272.2504
  Mol weight: 272.47

Reactions
  9alpha-Copalyl diphosphate <=> (12E)-9alpha-Labda-8(17),12,14-triene + Diphosphate (R09899, EC 4.2.3.99)

Pathways
  Diterpenoid biosynthesis (map00904)
  Biosynthesis of secondary metabolites (map01110)

Classification
  Lipids > PR  Prenol lipids > PR01 Isoprenoids > PR0104 C20 isoprenoids (diterpenes) > PR010403 Labdane and halimane diterpenoids

Cross-references
  PubChem: 163311928
